MNXR202060: reaction in the MetaNetX namespace

Reaction: tRNA(Ala) (MNXM1091267) + L-serine (MNXM737787) = L-seryl-tRNA(Ala) (MNXM1563389) + H2O (WATER)
Not balanced or not checked.

The same reaction in each source database:
- Rhea 74223: L-seryl-tRNA(Ala) + H2O = tRNA(Ala) + L-serine
